Pank3 (MGI:MGI:2387464)
GO-CAM causal activity model. Organism: Mus musculus.

Annotated activities:
- Pank3 acts causally upstream of or within coenzyme A biosynthetic process [direct assay: PMID 16040613]
- Pank3 has pantothenate kinase activity [direct assay: PMID 16040613]
Other statements:
- Pank3 (located in cytoplasm) [direct assay: PMID 23152917]